# The Bacillus subtilis φ29 Holin (φ29 Holin) Family (TC 1.E.10)

Transporter Classification Database family. Class 1: Channels/Pores; subclass 1.E: Holins. Superfamily: Holin Holin IV Superfamily. 4 transport systems.

1.E.10.1.1  Lysis holin protein (late protein GP14) (Tedin et al. 1995).
  Example: GP14 (131 aas; spP11188) [Bacillus phage f29]
  Protein: 14 (P11188) - Antiholin - Bacillus phage phi29 (Bacteriophage phi-29) - 2 TMS - Host membrane / Single-pass membrane protein
  PMIDs: 3803926, 3027653
  Pfam: PF05105

1.E.10.1.2  Pneumococcal phage SV1 holin 1.
  Example: Pneumococcal phage SV1 holin 1 [Firmicute viruses]
  Protein: C0LT20 - Putative holin 1 - Streptococcus phage SV1 - 3 TMS

1.E.10.1.3  Holin HolSMP (Orf43) (Shi et al. 2012).
  Example: HolSMP of Streptococcus suis phage SMP [Firmicute viruses]
  Protein: A1EAB5 - Putative holin - Streptococcus phage SMP - 3 TMS

1.E.10.1.4  Anti-holin (gene 14) of 132 aas and 2 TMSs. It determines the precise timing of host cell lysis. Antiholins may also be stabilizing elements that ensure robust cell lysis under fluctuating physiological conditions (Mondal and Kolomeisky 2025).
  Example: Antiholin of Bacillus phage B103 (Bacteriophage B103)
  Protein: 14 (Q37895) - Antiholin - Bacillus phage B103 (Bacteriophage B103) - 2 TMS - Host cell inner membrane / Multi-pass membrane protein